Caption: The MAPK pathway. Following activation of growth factor receptors by their ligands, signal transduction through the Ras-Raf-MEK-MAPK pathway occurs. With the help of Myc and CREB, signals are passed on to the nucleus and lead to transcription of genes that are relevant in proliferation and tumorigenesis. BRAF inhibition tackles signal transduction from Raf to MEK, whereas further downstream, MEK inhibition stops signal transduction from MEK to MAPK, thus counteracting resistance mechanisms that bypass Raf inhibition. L, ligand of growth factor receptor; GF-R, growth factor receptor; BI, BRAF inhibitor; MI, MEK inhibitor; CREB, cAMP response element-binding protein.
Paper: Systemic BRAF/MEK Inhibitors as a Potential Treatment Option in Metastatic Conjunctival Melanoma. Joel M. Mor, et al. Ocul Oncol Pathol. 2017 Jul;3(2):133-141. PMC5566756, F1
Pathway figure: The MAPK pathway
